SynGO synapse annotation of Rab2a
Organism: Rattus norvegicus
Type: Gene Ontology causal activity model
Rationale: Quantitative mass spectrometry and immunoblotting of highly purified synaptic vesicles from the rat brain indicate that Rab2a copurifies with synaptic vesicles.. Experimental description: Legend to Figure 2 "Enrichment profiles of Rab GTPases on purified SVs isolated from rat brain homogenates, determined by quantitative immunoblotting".

Annotated activities:
1. activity of Rab2a [cell fractionation, immunodetection assay, mass spectrometry, qualitative western immunoblotting: PMID 20926670]
   occurs in: synaptic vesicle membrane (part of cerebral hemisphere) [PMID 20926670]

Gene products: Rab2a